Cholesterol homeostasis in health and diseases: from mechanisms to targeted therapeutics
Regulation of cholesterol homeostasis in health and diseases: from mechanisms to targeted therapeutics. Yajun Duan, et al. Signal Transduct Target Ther. 2022;7:265. PMC9344793, F2

SREBP2 pathway in regulation of cholesterol biosynthesis. The process of cholesterol biosynthesis is strictly regulated by negative feedback, of which the sterol regulatory element binding protein (SREBP) pathway and the HMG-CoA reductase (HMGCR) degradation pathway are the two main mechanisms of negative feedback regulation. a SREBP2 forms a complex with SREBP cleavage activating protein (SCAP) at the ER. When sterol depletion occurs to cells, SCAP binds to COPII vesicles, allowing the SCAP-SREBP complex to translocate from the ER to the Golgi for cleavage. SREBP2 is sequentially cleaved by S1P and S2P in the Golgi, and the N-terminal of SREBP2 is subsequently transported to the nucleus, where the N-terminal of SREBP2 recognizes and binds to the SRE sequence on the target gene promoter to activate the target gene transcription. In addition, HMGCR is also prevented from binding to INSIGs and gp78 (ubiquitin ligase) during cholesterol depletion, thereby stabilizing HMGCR to activate cholesterol biosynthesis. b When the cell sterol is replete, it triggers the interaction of SCAP with INSIGs, resulting in blocking the binding of SCAP to COPII and keeping the SCAP-SREBP2 complex in the ER. At the same time, HMGCR also binds to INSIGs and gp78, which catalyzes the ubiquitination of HMGCR. The ubiquitinated HMGCR is eventually degraded in the proteasome via ER-related degradation (ERAD). Ub ubiquitin
